MNXR170279: reaction in the MetaNetX namespace

Reaction: 4-O-(ADP-D-ribosyl)-L-aspartyl-[protein] (MNXM1090753) + H2O (WATER) = L-aspartyl-[protein] (MNXM1091330) + ADP-beta-D-ribose (MNXM1104545)
Not balanced or not checked.
Compounds:
- 4-O-(ADP-D-ribosyl)-L-aspartyl-[protein] (MNXM1090753; rheaG:13832)
- H2O (WATER; mnx:WATER), H2O, charge 0, SMILES [H]O[H]
- L-aspartyl-[protein] (MNXM1091330; rheaG:9867)
- ADP-beta-D-ribose (MNXM1104545; chebi:191409), C15H23N5O14P2, charge 0, SMILES NC1=C2N=CN([C@@H]3O[C@H](COP(=O)(O)OP(=O)(O)OC[C@H]4O[C@@H](O)[C@H](O)[C@@H]4O)[C@@H](O)[C@H]3O)C2=NC=N1

The same reaction in each source database:
- Rhea 54428: 4-O-(ADP-D-ribosyl)-L-aspartyl-[protein] + H2O = L-aspartyl-[protein] + ADP-D-ribose + H(+)
